Regulon: SPOA0164 regulon
Organism: Silicibacter pomeroyi DSS-3
Source: RegPrecise 3
Regulator type: Transcription factor
Size: 5 genes in 2 operons
Method: comparative genomics reconstruction; positions are relative to the first gene's start codon
Regulator family: GntR/MocR
Regulator locus tag: SPOA0164
Regulog: SPOA0164 - Rhodobacterales

Regulated operons:
Operon SPOA0164
  Site: AGTTACAGT-(18)-ACTGTACCC at -70 (score 8.7)
  SPOA0164: Transcriptional regulator, GntR family
Operon mvaA-fcbT1-fcbT2-fcbT3
  Site: GGGTACAGT-(18)-ACTGTAACT at -86 (score 8.7)
  mvaA (SPOA0163): Hydroxymethylglutaryl-CoA reductase (EC 1.1.1.34)
  fcbT1 (SPOA0162): TRAP-type C4-dicarboxylate transport system, periplasmic component
  fcbT2 (SPOA0161): TRAP-type C4-dicarboxylate transport system, small permease component
  fcbT3 (SPOA0160): TRAP-type C4-dicarboxylate transport system, large permease component
